SynGO synapse annotation of Ano6
Organism: Mus musculus
Type: Gene Ontology causal activity model
Rationale: "Anoctamin-6 / TMEM16F promotes Ca2+-Activated Cl Conductance in spinal motoneurons" -In Fig 1, different electrophysiological recordings are carried out to measure Ca2+-activated Cl conductance in motoneurons. In established conditions to prevent Na+ and K+ currents, we can observe an outward current (depolarization) and tail inward (repolarization) after applying voltage ramps from -100 mV to +20 mV. They developed these assays in motoneurons electroporated with control siRNA or specific siRNAs against Tmem16 genes, observing a significant decrease in outward and inward currents for the siRNA-Tmem16f condition and not for the others (Figs. D and E), which suggest the specific role of TMEM16F for Cl conductance in motoneurons. Notes: -In Fig. 2B, they showed successful siRNAs electroporation observing rhodamine positive motoneurons before to carry out the electrophysiological recordings. - Moreover, we observed a similar result to Tmem16f RNA inhibition in (Figs. 1F-1I) when they use for the experiments motoneurons with targeted deletion of exon 3 of Tmem16 (strategy in Fig. S2A) 11/01/2021 Dnyanada: Members of Tmem16/Anoctamin family (calcium-activated chloride channels; CACCs) lie in close proximity of calcium channels and regulate the activity of chloride channels (PMID: 22500639). The paper demonstrates that TMEM16F regulates the functional expression of CACCs in motorneurons and as a product governs Ca2+ activated Cl conductance in motorneurons. The paper also shows that TMEM16F might be localised in the postsynapse. Based on the role of TMEM16F in chloride conductance and its localisation in the postsynapse, the term "regulation of postsynaptic membrane potential" was chosen.. Experimental description: Hb9::GFP mice were obtained from T.M. Jessell's laboratory (Columbia University, NY, USA) and are available at the Jackson Laboratory (B6.Cg-Tg(Hlxb9-GFP)1Tmj/J). In the experiments were used motoneurons at 7-8 days in vitro (from mice named above). These motoneurons were isolated from the ventral spinal cord of E12.5 mice embryos.
Gene products: Ano6

Annotated activities:
1. activity of Ano6 [RNAi, cell-based assay, electrophysiology assay: PMID 32101737]
   part of: regulation of postsynaptic membrane potential (occurs in cholinergic synapse (part of spinal cord)) [PMID 32101737]